Pathway: N(7)-methylguanine-tRNA biosynthesis
Organism: Bacillus cereus (strain Q1)

Class: tRNA modification

Member: tRNA (guanine-N(7)-)-methyltransferase, gene trmB (BCQ_4512), UniProt B9J1A0, EC 2.1.1.33
  guanosine(46) in tRNA + S-adenosyl-L-methionine = N(7)-methylguanosine(46) in tRNA + S-adenosyl-L-homocysteine [RHEA:42708]
  Function: Catalyzes the formation of N(7)-methylguanine at position 46 (m7G46) in tRNA.
  Evidence for the pathway: by sequence model
